Relations of Homo sapiens RUNDC3A in Comparative Toxicogenomics Database, through Pathway Commons
Pathway Commons computed the links between genes from records about chemicals. Many just mean that two genes share a chemical or a treatment in the cited papers.

RUNDC3A has its expression controlled by INS [PMID 28628672].
RUNDC3A is affected by 2-methylcholine [PMID 21179406]; 3-isobutyl-1-methyl-7H-xanthine [PMID 28628672]; 4,4'-sulfonyldiphenol [PMID 31601247]; Lactic Acid [PMID 30851411]; N(alpha)-methyl-L-tryptophan [PMID 31054353]; Resveratrol [PMID 19167446]; aflatoxin B1 [PMID 30157460]; amiodarone [PMID 19774075]; aristolochic acid A [PMID 33212167]; benzo[a]pyrene [PMID 27901495]; benzo[e]pyrene [PMID 30157460]; bisphenol A [PMID 31601247]; bisphenol F [PMID 28628672]; coumestrol [PMID 19167446]; dexamethasone [PMID 28628672]; entinostat [PMID 27188386]; fulvestrant [PMID 31601247]; indometacin [PMID 28628672]; methapyrilene [PMID 30157460]; ozone [PMID 35430440]; paracetamol [PMID 29067470]; sunitinib [PMID 31533062]; valproic acid [PMID 21427059, 25979313, 28001369].